# beta-D-fructofuranose 1,6-bisphosphate(4-)
Type: small molecule
Organism: Homo sapiens
Identifier: CHEBI:32966

Curated causal relations that act on it:
- PFK (protein family: PFKM, PFKL, PFKP) up-regulates the quantity of beta-D-fructofuranose 1,6-bisphosphate(4-) (small molecule) by chemical modification.
  Evidence (PMID 16051738; Homo sapiens): Phosphofructokinase catalyzes the rate-limiting, ATP-mediated phosphorylation of F6P to FBP. PFK is a homo- or heterotetramer with a molecular mass of approximately 380 kDa, and the enzyme is allosterically regulated, among other metabolites, by 2,3-DPG.35.
- PFKL (ATP-dependent 6-phosphofructokinase, liver type) up-regulates the quantity of beta-D-fructofuranose 1,6-bisphosphate(4-) (small molecule) by chemical modification.
  Evidence (PMID 16051738; Homo sapiens): Phosphofructokinase catalyzes the rate-limiting, ATP-mediated phosphorylation of F6P to FBP. PFK is a homo- or heterotetramer with a molecular mass of approximately 380 kDa, and the enzyme is allosterically regulated, among other metabolites, by 2,3-DPG.35.
- PFKM (ATP-dependent 6-phosphofructokinase, muscle type) up-regulates the quantity of beta-D-fructofuranose 1,6-bisphosphate(4-) (small molecule) by chemical modification.
  Evidence (PMID 16051738; Homo sapiens): Phosphofructokinase catalyzes the rate-limiting, ATP-mediated phosphorylation of F6P to FBP. PFK is a homo- or heterotetramer with a molecular mass of approximately 380 kDa, and the enzyme is allosterically regulated, among other metabolites, by 2,3-DPG.35.
- PFKP (ATP-dependent 6-phosphofructokinase, platelet type) up-regulates the quantity of beta-D-fructofuranose 1,6-bisphosphate(4-) (small molecule) by chemical modification.
  Evidence (PMID 16051738; Homo sapiens): Phosphofructokinase catalyzes the rate-limiting, ATP-mediated phosphorylation of F6P to FBP. PFK is a homo- or heterotetramer with a molecular mass of approximately 380 kDa, and the enzyme is allosterically regulated, among other metabolites, by 2,3-DPG.35.
- β-D-fructose 6-phosphate (small molecule) up-regulates the quantity of beta-D-fructofuranose 1,6-bisphosphate(4-) (small molecule) as its precursor.
  Evidence (PMID 16051738; Homo sapiens): Phosphofructokinase catalyzes the rate-limiting, ATP-mediated phosphorylation of F6P to FBP. PFK is a homo- or heterotetramer with a molecular mass of approximately 380 kDa, and the enzyme is allosterically regulated, among other metabolites, by 2,3-DPG.35 Three different subunits have been identified in humans: PFK-M (muscle), PFK-L (liver), and PFK-P (platelet).The subunits are expressed in a tissue-specific manner and, in erythrocytes, 5 isoenzymes of varying subunit composition (M4, M3L1, M2L2, ML3, and L4) can be identified.
  Evidence (PMID 16051738; Homo sapiens): Phosphofructokinase catalyzes the rate-limiting, ATP-mediated phosphorylation of F6P to FBP. PFK is a homo- or heterotetramer with a molecular mass of approximately 380 kDa, and the enzyme is allosterically regulated, among other metabolites, by 2,3-DPG.35.
- ALDOA (Fructose-bisphosphate aldolase A) down-regulates the quantity of beta-D-fructofuranose 1,6-bisphosphate(4-) (small molecule) by chemical modification.
  Evidence (PMID 16051738; Homo sapiens): Aldolase catalyzes the reversible conversion of FBP to glyceraldehyde-3-phosphate and dihydroxyacetone phosphate (DHAP; Figure 1). Aldolase is a tetramer of identical subunits of 40 kDa each, and 3 distinct isoenzymes have been identified: aldolase A, B, and C.
- ALDOB (Fructose-bisphosphate aldolase B) down-regulates the quantity of beta-D-fructofuranose 1,6-bisphosphate(4-) (small molecule) by chemical modification.
  Evidence (PMID 16051738; Homo sapiens): Aldolase catalyzes the reversible conversion of FBP to glyceraldehyde-3-phosphate and dihydroxyacetone phosphate (DHAP; Figure 1). Aldolase is a tetramer of identical subunits of 40 kDa each, and 3 distinct isoenzymes have been identified: aldolase A, B, and C.
- ALDOC (Fructose-bisphosphate aldolase C) down-regulates the quantity of beta-D-fructofuranose 1,6-bisphosphate(4-) (small molecule) by chemical modification.
  Evidence (PMID 16051738; Homo sapiens): Aldolase catalyzes the reversible conversion of FBP to glyceraldehyde-3-phosphate and dihydroxyacetone phosphate (DHAP; Figure 1). Aldolase is a tetramer of identical subunits of 40 kDa each, and 3 distinct isoenzymes have been identified: aldolase A, B, and C.
- Aldolase (protein family: ALDOA, ALDOB, ALDOC) down-regulates the quantity of beta-D-fructofuranose 1,6-bisphosphate(4-) (small molecule) by chemical modification.
  Evidence (PMID 16051738; Homo sapiens): Aldolase catalyzes the reversible conversion of FBP to glyceraldehyde-3-phosphate and dihydroxyacetone phosphate (DHAP; Figure 1). Aldolase is a tetramer of identical subunits of 40 kDa each, and 3 distinct isoenzymes have been identified: aldolase A, B, and C.
- FBP1 (Fructose-1,6-bisphosphatase 1) down-regulates the quantity of beta-D-fructofuranose 1,6-bisphosphate(4-) (small molecule) by chemical modification.
  Evidence (PMID 30616754; Homo sapiens): FBPase converts fructose-1,6-bisphosphate (F-1,6-BP) to fructose-6-phosphate (F-6-P) and inorganic phosphate in the second rate-limiting reaction of gluconeogenesis. FBP1 is ubiquitously present in tissues and is the key gluconeogenic enzyme in the liver and kidney, while FBP2 is restricted to the muscle
- FBP2 (Fructose-1,6-bisphosphatase isozyme 2) down-regulates the quantity of beta-D-fructofuranose 1,6-bisphosphate(4-) (small molecule) by chemical modification.
  Evidence (PMID 30616754; Homo sapiens): FBPase converts fructose-1,6-bisphosphate (F-1,6-BP) to fructose-6-phosphate (F-6-P) and inorganic phosphate in the second rate-limiting reaction of gluconeogenesis. FBP1 is ubiquitously present in tissues and is the key gluconeogenic enzyme in the liver and kidney, while FBP2 is restricted to the muscle